Pathway figure: Key molecular processes in ischemic stroke: neuroinflammation, oxidative stress, and excitotoxicity contributing to neuronal damage
Paper: Emerging nanoparticle-based strategies to provide therapeutic benefits for stroke. Javaria Sundus, et al. Neural Regen Res. 2026 May;21(5). PMC12694632, F6
Automatic matches of the figure's words to Homo sapiens gene names (unchecked): NGF, BDNF, BAD

Caption: Key molecular processes in ischemic stroke: neuroinflammation, oxidative stress, and excitotoxicity contributing to neuronal damage.These processes engage critical signaling pathways, such as the PI3K/AKT/CREB pathway, which promote neuronal survival and repair. The PI3K/AKT pathway prevents cell death by activating protective signals, while CREB regulates the expression of neuroprotective genes. We also illustrate how engineered nanoparticles facilitate the targeted delivery of therapeutic agents to ischemic brain regions. These nanoparticles are designed to cross the BBB and release drugs in a controlled manner, enhancing the efficacy of stroke treatment while minimizing side effects. AKT/PKB: Protein kinase B; BAD: BCL2 associated agonist of cell death; BBB: blood–brain barrier; BDNF: brain-derived neurotrophic factor; Ca2+: calcium ion; CREB: cAMP response element-binding protein; GSK3β: glycogen synthase kinase 3 beta; mTORC1: mechanistic target of rapamycin complex 1; mTORC2: mechanistic target of rapamycin complex 2; NGF: nerve growth factor; PDK1: 3-phosphoinositide-dependent protein kinase 1; PI3K: phosphatidylinositol 3-kinase; PIP2: phospha tidylinositol 4,5-bisphosphate; PIP3: phosphatidylinositol (3,4,5)-trisphosphate; ROS: reactive oxygen species; SOD: superoxide dismutase
